Text mining of the figure suggests these Homo sapiens genes: CD19, FAS, SCFV, CD28

Caption: Mechanisms of target cell apoptosis induced by CAR-T cells. CAR-T cells eliminate target cells through two primary apoptotic pathways. One involves the secretion of perforin to create pores in the target cell membrane, allowing granzyme B to enter and activate caspase cascades. The second mechanism involves FasL expression on CAR-T cells, which engages Fas on target cells, triggering Caspase-dependent apoptotic signaling. The illustrated CAR construct contains a scFv targeting CD19, a co-stimulatory domain (e.g., CD28 or 4-1BB), and a T cell activation domain (CD3ζ). FasL, Fas ligand; scFv, single-chain variable fragment; CAR, chimeric antigen receptor
Paper: CAR-based cell therapy for autoimmune diseases. Xiu Li, et al. Front Immunol. 2025;16(NA). PMC12488630, F1
Pathway figure: Target cell apoptosis induced by CAR-T cells
